Targeting cholesterol homeostasis in hematopoietic malignancies
Targeting cholesterol homeostasis in hematopoietic malignancies. Andrea Brendolan, et al. Blood. 2022 Jan 13;139(2):165-176. PMC8814816, F2

Cholesterol, CE, and oxysterol synthesis. The main enzymes involved in cholesterol, CE, and oxysterol synthesis (red). HMG-CoA reductase, squalene synthase, and ACAT-1 enzymes are also the target of specific drugs. The pathway leading to isoprenoid formation is shown (green).

Text mining of the figure suggests these Homo sapiens genes: MVK, CH25H, CYP27A1, CYP46A1
